N-(1-pyrenyl)iodoacetamide
organism not stated, Comparative Toxicogenomics Database, MeSH C029358

N-(1-pyrenyl)iodoacetamide results in increased alkylation of protein:
- CYP3A4 (PMID 17497897)

Interactions in context:
- N-(1-pyrenyl)iodoacetamide inhibits the reaction [Raloxifene Hydrochloride results in decreased activity of CYP3A4 protein] (PMID 17497897)
